Type: chemical
Organism: Homo sapiens

Targets:
[this chemical] down-regulates the activity of UGT1A1 by chemical inhibition. PMID 21030469

Regulator: 4-methylumbelliferone
Identifier: CHEBI:17224